L-tryptophan biosynthesis in Salmonella choleraesuis (strain SC-B67)

Class: Amino-acid biosynthesis

Sub-pathway: L-tryptophan from chorismate
Step 5 of 5: Tryptophan synthase alpha chain, gene trpA (SCH_1723), UniProt Q57NT2, EC 4.2.1.20
  (1S,2R)-1-C-(indol-3-yl)glycerol 3-phosphate + L-serine = D-glyceraldehyde 3-phosphate + L-tryptophan + H2O [RHEA:10532]
  Evidence for the pathway: by sequence model
Step 5 of 5: Tryptophan synthase beta chain, gene trpB (SCH_1722), UniProt Q57NT3, EC 4.2.1.20
  (1S,2R)-1-C-(indol-3-yl)glycerol 3-phosphate + L-serine = D-glyceraldehyde 3-phosphate + L-tryptophan + H2O [RHEA:10532]
  Cofactors: pyridoxal 5'-phosphate
  Evidence for the pathway: by sequence model
